MNXR195022: reaction in the MetaNetX namespace

Reaction: Sinapyl p-coumarate (MNXM1133050) + CoA (MNXM727276) = 4-coumaroyl-CoA (MNXM1363815) + sinapyl alcohol (MNXM1368946)
Mass and charge balanced.
EC numbers: 2.3.1

The same reaction in each source database:
- SABIO-RK 15601: 4-Coumaroyl-CoA + Sinapyl alcohol = Coenzyme A + Sinapyl p-coumarate
